Pathway figure: Working hypothesis
Paper: Lactobacillus fermentum LF31 Supplementation Reversed Atrophy Fibers in a Model of Myopathy Through the Modulation of IL-6, TNF-α, and Hsp60 Levels Enhancing Muscle Regeneration. Martina Sausa, et al. Nutrients. 2025 May;17(9). PMC12073311, F8
Candidate Homo sapiens genes, from OCR of the figure and alias matching: HSPD1, NFKB1, MYOD1, PAX7, TNF, IL6, IL10

Caption: Working hypothesis. (A) Chronic alcohol consumption leads to an increase in circulating reactive oxygen species (ROS) and, locally, to an increase in the mitochondrial protein Hsp60. Hsp60, in the presence of oxidative stress, could translocate from the mitochondria to the cytoplasm via a voltage-dependent anion channel located on the mitochondrial membrane and interact directly with IκB. The dissociation of IκB from NF-κB would induce the phosphorylation of NF-κB (pNF-κB) and its translocation to the nuclear level, where it could induce the expression of inflammatory cytokines, including TNF-α, IL-6, and IL-10, as well as the reduction of the expression of markers responsible for mechanisms of muscle regeneration and differentiation, such as Pax7 and MyoD. These events would be responsible for the atrophy of muscle fibers found in animals treated with alcohol for 8 and 12 weeks. (B) The potential effects of L. fermentum may involve modulation of the NF-κB signaling pathway [24]. The probiotic L. fermentum, through the production of the antioxidant glutathione, could induce the reduction of local Hsp60 levels as a protective mechanism against oxidative stress. In this way, Hsp60 would not be exported from the mitochondria to the cytoplasm and would not interact with IκB. NF-κB would therefore remain associated with IκB in an inactive complex and could not activate the expression of inflammatory cytokines. Consequently, the negative effects of alcohol-induced damage, such as the reduction of markers of muscle regeneration and differentiation (Pax7 and MyoD) at the muscle level, may be enhanced. These phenomena would contribute to counteract the atrophy of skeletal muscle fibers induced by chronic EtOH consumption, suggesting a possible protective role of the probiotic L. fermentum
